Pathway figure: Mechanisms of LSEC defenestration and the role of defenestrated LSEC in liver fibrosis
Paper: Defenestration of Liver Sinusoidal Endothelial Cells: The Trigger of Liver Fibrosis. Juntao Zhou, et al. Pharmaceuticals (Basel). 2025 Jun;18(6). PMC12196518, F1
Automatic matches of the figure's words to Homo sapiens gene names (unchecked): KLF2, TNF, LPA, VCAM1, POFUT1, STAT3, RHO

Caption: The mechanisms of LSEC defenestration and the role of defenestrated LSEC in liver fibrosis. 1–6: LSEC defenestration could be induced by various factors. (1) Abnormal shear stress can affect the morphology of fenestrae by affecting the expression level of KLF2 in LSECs. (2) LPS and virus mediate inflammatory response by activating KCs, which subsequently secrete pro-inflammatory cytokines, such as TNF-α, IL-6 and IL-1. This activation upregulates the NF-κB signaling pathway, leading to the loss of LSEC fenestrae. (3) Excessive ROS generation caused by toxins, drugs, ox-LDL and inflammatory response can directly damage LSECs, activate the NF-κB signaling pathway, and influence the synthesis and utilization of NO, ultimately leading to LSEC defenestration. (4) High protein or high carbohydrate intake is associated with reduction in both the diameter and number of fenestrae in LSECs. (5) Bioactive Substances like TSP-1, VAP-1 and LPA can activate the Rho signaling pathway, which enhances the contractile capacity of the actin–myosin complex, ultimately leading to the contraction of fenestrae. (6) The suppressed eNOS activity results in significant dysfunction of NO, which subsequently disrupts the sGC signaling pathway. 7–9: Defenestrated LSECs mediate liver fibrosis through multiple pathways. (7) The activation of HSCs is regulated by various bio-mediums, including TGF-β, PDGF, IL-17, fibrinogen and NO. During the process of LSEC phenotypic transition, elevated levels of TGF-β and PDGF-β, along with impaired NO signaling, contribute to HSC activation. Additionally, IL-17 secreted by activated KCs and fibrinogen upregulation resulting from POFUT1 loss can also promote HSC activation and type I collagen production. (8) Defenestration is associated with upregulation of VCAM-1, CD31 and CD34, loss of GATA4 signaling, reduced fenestrations, basement membrane synthesis and substance exchange dysfunction, leading to glycol-metabolic and lipo-metabolic disorders. (9) Hypoxia, driven by abnormal oxygen distribution and hemodynamic disturbances, promotes angiogenesis and activates HSCs via the HIF-1α signaling pathways. ECM deposition also aggravates hypoxia severity, establishing a vicious cycle that exacerbates pathological progression. (10) Increased tissue stiffness triggers actin cytoskeletal remodeling, leading to the loss of LSEC fenestrae and subsequently promoting ECM deposition
